Organism: Saccharomyces cerevisiae S288C
Source: YMDB

Proteins:
Low specificity L-threonine aldolase (GLY1, YEL046C, P37303); Potassium-activated aldehyde dehydrogenase, mitochondrial (ALD4, YOR374W, P46367); Magnesium-activated aldehyde dehydrogenase, cytosolic (ALD6, YPL061W, P54115); Aspartokinase (HOM3, YER052C, P10869); Threonine synthase (THR4, YCR053W, P16120)

Metabolites:
Glycine; Acetaldehyde; L-aspartic 4-semialdehyde; Coenzyme A; L-Homoserine; Adenosine triphosphate; NAD; 4-Phospho-L-aspartic acid; NADH; L-Threonine; O-Phosphohomoserine; Acetyl-CoA; NADPH; NADP; hydron; water; L-Aspartic acid; phosphate; ADP

Reactions of these enzymes among the pathway's metabolites:
1. Adenosine triphosphate + L-Aspartic acid => ADP + 4-Phospho-L-aspartic acid; enzyme: Aspartokinase (HOM3)
2. L-aspartic 4-semialdehyde + hydron + NADPH => NADP + L-Homoserine; enzyme: Aspartokinase (HOM3)
3. O-Phosphohomoserine + water => phosphate + L-Threonine; enzyme: Threonine synthase (THR4)
4. L-Threonine => Acetaldehyde + Glycine; enzyme: Low specificity L-threonine aldolase (GLY1)
5. Acetaldehyde + Coenzyme A + NAD => NADH + hydron + Acetyl-CoA; enzyme: Potassium-activated aldehyde dehydrogenase, mitochondrial (ALD4), Magnesium-activated aldehyde dehydrogenase, cytosolic (ALD6)

Pathway: threonine metabolism (PW002401)